SynGO synapse annotation of Stxbp5
GO-CAM causal activity model. Organism: Rattus norvegicus.
Rationale: In order to determine the subcellular localization of tomosyn-1, Fujita and colleagues divide rat cerebra in three fractions: cytosolic, detergent-soluble and detergent-insoluble fraction and perform immunoblotting for tomosyn-1 (after 1% Triton X-100 solubilization followed by 1h centrifugation at 100 000 x g). The protein is detected predominantly in the first two fractions (Fig. 6Ba). Furthermore, the authors fractionate rat synaptosomal fraction into cytosol, synaptic plasma membrane and synaptic vesicle fraction and detect highest enrichment of tomosyn-1 in the synaptic membrane fraction and also to some extent in the cytosolic fraction (Fig 6Bb). These results are in line with the observation of immunogold labelling of rat cerebellar molecular layer (Fig 6Da,c) and neuromuscular junction (Fig. 6Db,d).. Experimental description: Materials and Methods: Purification of Tomosyn from Rat Cerebral Cytosol All purification procedures were performed at 0-4°C. GST-syntaxin-1a (1.2 nmol) or GST-Munc18 (1.2 nmol) were immobilized on glutathione Sepharose 4B beads (150 μl) to make an affinity column.

Annotated activities:
1. activity of Stxbp5 [cell fractionation, electron microscopy, immunodetection assay, qualitative western immunoblotting: PMID 9620695]
   occurs in: presynaptic cytosol (part of neuromuscular junction) [PMID 9620695]

2. activity of Stxbp5 [cell fractionation, electron microscopy, immunodetection assay, qualitative western immunoblotting: PMID 9620695]
   occurs in: presynaptic cytosol (part of Schaffer collateral - CA1 synapse) [PMID 9620695]

3. activity of Stxbp5 [cell fractionation, electron microscopy, immunodetection assay, qualitative western immunoblotting: PMID 9620695]
   occurs in: presynaptic cytosol (part of cerebellum) [PMID 9620695]

Gene products: Stxbp5